A drug group

Name of this drug group: Menthol
KEGG drug group DG01385

[Members]
  D04918  Menthol (USP)
  D00064  l-Menthol (JP19)  <JP>
  D04849  dl-Menthol (JP19)
